Causal activity model. Organism: Saccharomyces cerevisiae S288C.

Other statements:
- PIL1 (located in mitochondrial outer membrane) [direct assay: PMID 36162502]

Gene products: PIL1

Model: Eisosomal protein Pil1p is also mitochondrial